Pathway figure: Simplified schematic illustrating molecular mechanisms of neurite regulation
Paper: A noise-reduction GWAS analysis implicates altered regulation of neurite outgrowth and guidance in autism. John P Hussman, et al. Mol Autism. 2011;2:1-1. PMC3035032, Figure 3
Automatic matches of the figure's words to Homo sapiens gene names (unchecked): PSD, FYN, RHO, CDC42, RHOH, STAT3, COBL, PTEN

Caption: Simplified schematic illustrating molecular mechanisms of neurite regulation. Extracellular events such as cell contact [], guidance cues [], neurotransmitter release [], and interactions with extracellular matrix components [] are detected by receptors and cell adhesion molecules at the membrane surface and are transduced via cytoplasmic terminals and multidomain scaffolding proteins [] to downstream signalling molecules [-]. Polarity and directional navigation is achieved by coordinating local calcium concentration [], Src family kinases [], cyclic nucleotide activation (cAMP and cGMP) [], and phosphoinositide signalling molecules which affect the spatial distribution and membrane recruitment of proteins that regulate the neuronal cytoskeleton []. Chief among these regulators are the small Rho family GTPases RhoA, Rac and Cdc42, which serve as molecular 'switches' to activate downstream effectors of cytoskeletal remodelling []. In developed neurons, this pathway further regulates the formation of actin-dependent microarchitecture such as mushroom-like dendritic spines at the postsynaptic terminals of excitatory and inhibitory synapses []. This simplified schematic presents components in an exploded format for tractability, and includes an abridged set of interactions. Additional File presents autism candidate genes identified by GWAS-NR having known roles in neurite regulation. RPTP (receptor protein tyrosine phosphatase); EphR (Eph receptor); FGFR (fibroblast growth factor receptor); EphR (Eph receptor); PLXN (plexin); NRP (neuropilin); Trk (neurotrophin receptor); ECM (extracellular matrix); NetR (netrin receptor); NMDAR (NMDA receptor); mGluR (metabotropic glutamate receptor); AA (arachidonic acid); PLCγ (phospholipase C, gamma); MAGI (membrane associated guanylate kinase homolog); IP3 (inositol 1,4,5-trisphosphate); DAG (diacylglycerol); PIP2 (phosphatidylinositol 4,5-bisphosphate); PIP3 (phosphatidylinositol 3,4,5-trisphosphate); PI3K (phosphoinositide-3-kinase); nNOS (neuronal nitric oxide synthase); NO (nitric oxide); IP3R (inositol trisphosphate receptor); RyR (ryanodine receptor); GEF (guanine exchange factor); GAP (GTPase activating protein); MAPK (mitogen-activated protein kinase); and JNK (c-Jun N-terminal kinase).
